Pathway figure: EZH2-related modulation of TNBC cell migration and invasion abilities
Paper: EZH2 promotes migration and invasion of triple-negative breast cancer cells via regulating TIMP2-MMP-2/-9 pathway. Yi-Chung Chien, et al. Am J Cancer Res. 2018;8(3):422-434. PMC5883093, F8

Caption: Proposed signaling pathways for EZH2-related modulation of TNBC cell migration and invasion abilities. Schematic model presents the transcriptional repression of TIMP-2 by EZH2, which plays an active role in the upregulation of MMP-2 and MMP-9 activity and promotes invasion and migration of TNBC cells.
